iAM_Pf480: Histidine metabolism
Organism: Plasmodium falciparum 3D7
2 reactions and 3 genes.
The model file names no subsystems; reactions are grouped by the subsystem or pathway that their identifiers have in BiGG, VMH, KEGG or MetaCyc, so a group may be only a fragment of its pathway.

1. Allantoate amidinohydrolase  reversible (ALLTAHr), EC 3.5.3.4
   Allantoate + H2O ⇌ (-)-Ureidoglycolate + Urea  (cytosol)
   Genes: PF3D7_1440500

2. Phosphoribosylpyrophosphate synthetase (PRPPS), EC 2.7.6.1
   ATP + Alpha-D-Ribose 5-phosphate ⇌ AMP + H+ + 5-Phospho-alpha-D-ribose 1-diphosphate  (cytosol)
   Genes: PF3D7_1327800 or PF3D7_1325100

Genes: PF3D7_1440500, PF3D7_1327800, PF3D7_1325100